# hsa-miR-3193

Organism: Homo sapiens
Source: miRTarBase
Content: experimentally tested microRNA to target interactions; genes are those of the organism named

Weak evidence from HITS-CLIP, PMID 19536157 (3):
- THBS2 (thrombospondin 2)
- TGFA (transforming growth factor alpha)
- KRTAP4-9 (keratin associated protein 4-9)

Weak evidence from HITS-CLIP, PMID 23313552 (1):
- ZNF83 (zinc finger protein 83)

Weak evidence from HITS-CLIP, PMID 23824327 (3):
CLMP GLYAT ORAI2

Weak evidence from HITS-CLIP, PMID 27418678 (1):
UBE2G2

Weak evidence from PAR-CLIP, PMID 20371350 (1):
DUSP3

Weak evidence from PAR-CLIP, PMID 23592263 (1):
- SETD1B (SET domain containing 1B, histone lysine methyltransferase)

Weak evidence from PAR-CLIP, PMID 26701625 (2):
MAFK ZNF385A
